Transcription factor: ETV6 (ETS variant transcription factor 6)
Species: Homo sapiens
Database: OmniPath curated transcription factor targets

Targets, with the resources that list them (5):
- GAS2 (growth arrest specific 2): CollecTRI, DoRothEA, ExTRI, NTNU.Curated, TRRUST; PMID 20679491
- IGFBP5 (insulin like growth factor binding protein 5): CollecTRI, DoRothEA, TRRUST; PMID 17242174
- CDKN1A (cyclin dependent kinase inhibitor 1A): CollecTRI, DoRothEA, SIGNOR, TRRUST; PMID 16828711
- BBC3 (BCL2 binding component 3): CollecTRI, DoRothEA, SIGNOR, TRRUST; PMID 16828711
- MAD2L1 (mitotic arrest deficient 2 like 1): CollecTRI, DoRothEA, TRRUST; PMID 20190817
